EC 1.1.1.149: 20alpha-hydroxysteroid dehydrogenase (BRENDA) (part 3 of 4)
Reaction: 17alpha,20alpha-dihydroxypregn-4-en-3-one + NAD(P)+ = 17alpha-hydroxyprogesterone + NAD(P)H + H+

Brown, K.A.; Boerboom, D.; Bouchard, N.; Dore, M.; Lussier, J.G.; Sirois, J. Human chorionic gonadotropin-dependent induction of an equine aldo-keto reductase (AKR1C23) with 20alpha-hydroxysteroid dehydrogenase activity during follicular luteinization in vivo (2006), J. Mol. Endocrinol., 36, 449-461.
Organisms: Equus caballus
Protein: AKR1C23 (Q1XAA8)
Natural substrates and products: 17alpha-hydroxyprogesterone + NAD(P)H <=> 17alpha,20alpha-dihydroxypregn-4-en-3-one + NAD(P)+ (the aldo-keto reductase, AKR1C23, also shows 20alpha-hydroxysteroid dehydrogenase activity in vivo, enzyme regulation in preovulatory follicles and corpora lutea, overview)
Substrates and products: 17alpha-hydroxyprogesterone + NAD(P)H <=> 17alpha,20alpha-dihydroxypregn-4-en-3-one + NAD(P)+
Cofactors: NAD(P)+; NAD(P)H
Activators (+): human chorionic gonadotropin induces expression of AKR1C23
KM: 0.003-0.012 mM for 17alpha-hydroxyprogesterone
Source tissue: adrenal gland (very low expression rate of AKR1C23); brain (low expression rate of AKR1C23); granulosa cell; heart (moderate expression rate of AKR1C23); kidney (moderate expression rate of AKR1C23); liver (moderate expression rate of AKR1C23); lung (moderate expression rate of AKR1C23); ovarian follicle (preovulatory, very high expression rate, expression analysis of AKR1C23, activity during follicular luteinization, overview); skeletal muscle (moderate expression rate of AKR1C23); skin (very low expression rate of AKR1C23); spleen (very low expression rate of AKR1C23); stomach (low expression rate of AKR1C23); testis (very high expression rate of AKR1C23); thymus (very low expression rate of AKR1C23); uterus (low expression rate of AKR1C23)
Cloning: DNA and amino acid sequence determination and analysis, expression analysis of AKR1C23 in preovulatory follicles, overexpression in HEK-293 cells
Names used: AKR1C23

Jayasekara, W.S.; Yonezawa, T.; Ishida, M.; Yamanouchi, K.; Nishihara, M. Expression and possible role of 20alpha-hydroxysteroid dehydrogenase in the placenta of the goat (2005), J. Reprod. Dev., 51, 265-272.
Organisms: Capra hircus
Protein: female Shiba goats, 2-4 years old
Natural substrates and products: 17alpha,20alpha-dihydroxypregn-4-en-3-one + NAD(P)+ <=> 17alpha-hydroxyprogesterone + NAD(P)H (inactive molecule form; product: hormone)
Substrates and products: 17alpha,20alpha-dihydroxypregn-4-en-3-one + NAD(P)+ <=> 17alpha-hydroxyprogesterone + NAD(P)H
Cofactors: NAD(P)+; NAD(P)H
Specific activity: quantification of fetal and maternal serum progesterone levels
Localisation: cytosol; extracellular (amniotic fluid)
Source tissue: amniotic fluid; epithelium; placenta (expression profile during pregnancy, overview); uterine endometrium (epithelium); uterus (intercaruncular part)
pH optimum: 8 (assay at, substrate oxidation)
Temperature optimum: 37 °C (assay at)
Names used: 20alpha-HSD

Shimada, H.; Miura, K.; Imamura, Y. Characteristics and inhibition by flavonoids of 20alpha-hydroxysteroid dehydrogenase activity in mouse tissues (2006), Life Sci., 78, 2931-2936.
Organisms: Mus musculus
Protein: female and male mice
Natural substrates and products: 17alpha-hydroxyprogesterone + NAD(P)H <=> 17alpha,20alpha-dihydroxypregn-4-en-3-one + NAD(P)+ (NADPH is preferred to NADH in liver, while the kidney enzyme is specific for NADPH)
Substrates and products: 17alpha-hydroxyprogesterone + NAD(P)H <=> 17alpha,20alpha-dihydroxypregn-4-en-3-one + NAD(P)+
Cofactors: NAD(P)+; NAD(P)H (NADPH is preferred to NADH in liver, while the kidney enzyme is specific for NADPH)
Inhibitors (-): apigenin (high inhibition); fisetin (high inhibition); kaempferol (high inhibition); luteolin (high inhibition); naringenin (high inhibition); quercetin (high inhibition)
Localisation: cytosol
Source tissue: kidney; liver; lung
Names used: 20alpha-HSD

Piekorz, R.P.; Gingras, S.; Hoffmeyer, A.; Ihle, J.N.; Weinstein, Y. Regulation of progesterone levels during pregnancy and parturition by signal transducer and activator of transcription 5 and 20alpha-hydroxysteroid dehydrogenase (2005), Mol. Endocrinol., 19, 431-440.
Organisms: Mus musculus
Natural substrates and products: 17alpha-hydroxyprogesterone + NAD(P)H <=> 17alpha,20alpha-dihydroxypregn-4-en-3-one + NAD(P)+ (regulation of enzyme expression during pregnancy, the enzyme is required for prostaglandin F2alpha-dependent progesterone down-regulation before parturition, overview)
Substrates and products: 17alpha-hydroxyprogesterone + NAD(P)H <=> 17alpha,20alpha-dihydroxypregn-4-en-3-one + NAD(P)+
Cofactors: NAD(P)+; NAD(P)H
Metals and ions: Mg2+
Activators (+): enzyme expression is induced by interleukin-2 and interleukin-3 in thymocytes and bone marrow cells
Specific activity: quantification of serum progesterone levels
Source tissue: adrenal gland (high expression level); bone marrow (high expression level); kidney (high expression level); ovary (high expression level); thymus (high expression level); uterus (regulation of enzyme expression during pregnancy)
Variants: construction of gene disruption mutants by homologous recombination lacking enzyme expression and activity, the mutant female mice lack parturition on day 20 of pregnancy, overview
pH optimum: 7.4 (assay at)
Temperature optimum: 37 °C (assay at)
Names used: 20alpha-HSD

Shimada, H.; Ohtaguro, M.; Miura, K.; Imamura, Y. Inhibitory effects of diesel exhaust components and flavonoids on 20alpha-hydroxysteroid dehydrogenase activity in mouse tissues (2007), J. Enzyme Inhib. Med. Chem., 22, 445-449.
Organisms: Mus musculus
Inhibitors (-): 1,2-naphthoquinone (0.01 mM, 55% inhibition of enzyme in liver, 10% in kidney, 10% in lung cytosolic fraction, respectively); 9,10-phenanthrenequinone (0.01 mM, 70% inhibition of enzyme in liver, 5% in kidney, 60% in lung cytosolic fraction, respectively); apigenin (0.02 mM, 90% inhibition of enzyme in liver cytosolic fraction, 0.05 mM, 45% inhibition in kidney cytosolic fraction); fisetin (0.02 mM, 95% inhibition of enzyme in liver cytosolic fraction, 0.05 mM, 20% inhibition in kidney cytosolic fraction); kaempferol (0.02 mM, 80% inhibition of enzyme in liver cytosolic fraction, 0.05 mM, 15% inhibition in kidney cytosolic fraction); luteolin (0.02 mM, 80% inhibition of enzyme in liver cytosolic fraction, 0.05 mM, 40% inhibition in kidney cytosolic fraction); myricetin (0.02 mM, 60% inhibition of enzyme in liver cytosolic fraction, 0.05 mM, 10% inhibition in kidney cytosolic fraction); naringenin (0.02 mM, 85% inhibition of enzyme in liver cytosolic fraction, 0.05 mM, 3% inhibition in kidney cytosolic fraction); quercetin (0.02 mM, 85% inhibition of enzyme in liver cytosolic fraction, 0.05 mM, 20% inhibition in kidney cytosolic fraction)
Source tissue: kidney; liver; lung
Application: environmental protection (diesel exhaust components are inhibitory on 20alpha-hydroxysteroid dehydrogenase in liver and lung cytosol, with little inhibition in kidney cytosol); medicine (diesel exhaust components are inhibitory on 20alpha-hydroxysteroid dehydrogenase in liver and lung cytosol, with little inhibition in kidney cytosol)

Nio, J.; Iwanaga, T. Galectins in the mouse ovary: concomitant expression of galectin-3 and progesterone degradation enzyme (20alpha-HSD) in the corpus luteum (2007), J. Histochem. Cytochem., 55, 423-432.
Organisms: Mus musculus
Protein: Akr1c18 (Q8K023)
Source tissue: corpus luteum (transcripts of galectin-3 are restricted to corpus luteum and always coincident to the expression of 20alpha-hydroxysteroid dehydrogenase. In the nonpregnant ovary, signals for both galectin-1 and -3 are intense in the old, regressing corpora lutea formed at previous estrous cycles. In the newly formed corpora lutea, the signal intensity of galectin-1 first increases at the starting point of regression followed by increasing galectin-3/20alpha-hydroxysteroid dehydrogenase expressions. Under gestation with active progesterone production, signals for both galectin-1 and -3 in corpora lutea completely disappear. At the perinatal stage, intense expressions of galectin-3/20alpha-hydroxysteroid dehydrogenase recover in the remaining corpora lutea of gestation with the temporal expression of galectin-1 and continue until weaning); ovary

Ishida, M.; Choi, J.H.; Hirabayashi, K.; Matsuwaki, T.; Suzuki, M.; Yamanouchi, K.; Horai, R.; Sudo, K.; Iwakura, Y.; Nishihara, M. Reproductive phenotypes in mice with targeted disruption of the 20alpha-hydroxysteroid dehydrogenase gene (2007), J. Reprod. Dev., 53, 499-508.
Organisms: Mus musculus
Variants: targeted disruption of 20alpha-hydroxysteroid dehydrogenase gene results in complete loss of catalytic activity and lack of increase in serum concentrations of 20alpha-dihydroprogesterone during pseudopregnancy or pregnancy. The durations of the estrious cycle, pseudopregnancy, and pregnancy are significantly prolonged in the mutant mice, and the number of pups, espcially live pups, is markedly decreased
Application: medicine (targeted disruption of 20alpha-hydroxysteroid dehydrogenase gene results in complete loss of catalytic activity and lack of increase in serum concentrations of 20alpha-dihydroprogesterone during pseudopregnancy or pregnancy. The durations of the estrious cycle, pseudopregnancy, and pregnancy are significantly prolonged in the mutant mice, and the number of pups, espcially live pups, is markedly decreased)

Imamura, Y.; Ohtaguro, M.; Shimada, H. Several distinct enzymes catalyze 20alpha-hydroxysteroid dehydrogenase activity in mouse liver and kidney (2007), J. Steroid Biochem. Mol. Biol., 107, 120-126.
Organisms: Mus musculus
Cofactors: NADH; NADPH
Inhibitors (-): apigenin (inhibitory effect on hepatic NADPH-dependent activity in decreasing order: fisetin > apigenin > naringenin > quercetin); Bromophenol blue (little effect on hepatic NADPH-dependent 20alpha-hydroxysteroid dehydrogenase, moderate inhibitor of hepatic NADH-dependent 20alpha-hydroxysteroid dehydrogenase activity); fisetin (inhibitory effect on hepatic NADPH-dependent activity in decreasing order: fisetin > apigenin > naringenin > quercetin); naringenin (inhibitory effect on hepatic NADPH-dependent activity in decreasing order: fisetin > apigenin > naringenin > quercetin); quercetin (inhibitory effect on hepatic NADPH-dependent activity in decreasing order: fisetin > apigenin > naringenin > quercetin); Sulfobromophthalein (little effect on hepatic NADPH-dependent 20alpha-hydroxysteroid dehydrogenase, potent inhibitor of hepatic NADH-dependent 20alpha-hydroxysteroid dehydrogenase activity)
Source tissue: kidney (the enzyme catalyzing renal NADPH-dependent 20alpha-hydroxysteroid dehydrogenase activity is distinct from enzyme(s) catalyzing hepatic NADPH- and NADH-dependent 20alpha-hydroxysteroid dehydrogenase activities); liver (the enzyme catalyzing renal NADPH-dependent 20alpha-hydroxysteroid dehydrogenase activity is distinct from enzyme(s) catalyzing hepatic NADPH- and NADH-dependent 20alpha-hydroxysteroid dehydrogenase activities)
pH optimum: 6 (renal NADH-dependent 20alpha-hydroxysteroid dehydrogenase); 6.5 (hepatic NADPH-dependent 20alpha-hydroxysteroid dehydrogenase); 7.4 (hepatic NADH-dependent 20alpha-hydroxysteroid dehydrogenase)

Dhagat, U.; Carbone, V.; Chung, R.P.; Matsunaga, T.; Endo, S.; Hara, A.; El-Kabbani, O. A salicylic acid-based analogue discovered from virtual screening as a potent inhibitor of human 20alpha-hydroxysteroid dehydrogenase (2007), Med. Chem., 3, 546-550.
Organisms: Homo sapiens
Protein: isoform AKR1C1
Substrates and products: 5beta-pregnane-3alpha,20alpha-diol + NAD(P)+ -> 5beta-pregnan-20alpha-ol-3-one + NAD(P)H + H+
Inhibitors (-): 3,5-diiodosalicylic acid (competitive); Acetylsalicylate; salicylate
Ki: 0.000009 mM for 3,5-diiodosalicylic acid; 0.0078 mM for salicylate; 0.021 mM for Acetylsalicylate

Dhagat, U.; Endo, S.; Sumii, R.; Hara, A.; El-Kabbani, O. Selectivity determinants of inhibitor binding to human 20alpha-hydroxysteroid dehydrogenase: crystal structure of the enzyme in ternary complex with coenzyme and the potent inhibitor 3,5-dichlorosalicylic acid (2008), J. Med. Chem., 51, 4844-4848.
Organisms: Homo sapiens
Protein: AKR1C1 (Q04828)
Cofactors: NADP+
Inhibitors (-): 3,5-dichlorosalicylic acid (potent inhibitor)
Ki: 0.0000059 mM for 3,5-dichlorosalicylic acid (wild type enzyme, in 0.1 M potassium phosphate buffer, pH 7.4); 0.00027 mM for 3,5-dichlorosalicylic acid (mutant enzyme L306A, in 0.1 M potassium phosphate buffer, pH 7.4); 0.00058 mM for 3,5-dichlorosalicylic acid (mutant enzyme H222S, in 0.1 M potassium phosphate buffer, pH 7.4); 0.00085 mM for 3,5-dichlorosalicylic acid (mutant enzyme L54V, in 0.1 M potassium phosphate buffer, pH 7.4); 0.0028 mM for 3,5-dichlorosalicylic acid (mutant enzyme L308A, in 0.1 M potassium phosphate buffer, pH 7.4)
Variants: H222S (the mutation in AKR1C1 results in a 10fold reduction in the potency of the inhibitor 3,5-dicholorosalicylic acid); L306 (the mutation in AKR1C1 results in a 46fold reduction in the potency of the inhibitor 3,5-dicholorosalicylic acid); L308A (the mutation in AKR1C1 results in a 470fold reduction in the potency of the inhibitor 3,5-dicholorosalicylic acid); L54V (the mutation in AKR1C1 results in a 14fold reduction in the potency of the inhibitor 3,5-dicholorosalicylic acid)
Crystal structure: in ternary complex with NADP+ and 3,5-dichlorosalicylic acid, hanging drop vapour diffusion method, using 25% (v/v) polyethylene glycol monomethyl ether 550, 0.02 M zinc sulfate in 0.1 M MES buffer (pH 6.5)
Cloning: expressed in Escherichia coli cells
Purification: column chromatography, gel filtration
Names used: AKR1C1

El-Kabbani, O.; Scammells, P.J.; Gosling, J.; Dhagat, U.; Endo, S.; Matsunaga, T.; Soda, M.; Hara, A. Structure-guided design, synthesis, and evaluation of salicylic acid-based inhibitors targeting a selectivity pocket in the active site of human 20alpha-hydroxysteroid dehydrogenase (AKR1C1) (2009), J. Med. Chem., 52, 3259-3264.
Organisms: Homo sapiens
Inhibitors (-): 3,5-dibromosalicylic acid; 3-bromo-5-phenylsalicylic acid; 3-phenyl-5-bromosalicylic acid
Ki: 0.000004 mM for 3-bromo-5-phenylsalicylic acid; 0.000009 mM for 3,5-dibromosalicylic acid; 0.00014 mM for 3-phenyl-5-bromosalicylic acid
Cloning: expressed in Escherichia coli JM109 cells
Names used: 20-alpha-HSD; AKR1C1

Choi, J.H.; Ishida, M.; Matsuwaki, T.; Yamanouchi, K.; Nishihara, M. Involvement of 20alpha-hydroxysteroid dehydrogenase in the maintenance of pregnancy in mice (2008), J. Reprod. Dev., 54, 408-412.
Organisms: Mus musculus
Natural substrates and products: progesterone + NAD(P)H + H+ -> 20alpha-hydroxyprogesterone + NAD(P)+ (maternal and fetal 20alpha-HSD play a role in maintaining normal pregnancy at least partially by reducing progesterone concentrations in fetuses)
Cofactors: NAD(P)+
Source tissue: fetus; ovary; placenta; uterus
Names used: 20alpha-HSD

Smuc, T.; Rizner, T.L. Aberrant pre-receptor regulation of estrogen and progesterone action in endometrial cancer (2009), Mol. Cell. Endocrinol., 301, 74-82.
Organisms: Homo sapiens
Substrates and products: progesterone + NAD(P)H + H+ => 20alpha-hydroxyprogesterone + NAD(P)+
Cofactors: NAD(P)+
Activators (+): 20alpha-HSD is up-regulated in endometrial cancer
Source tissue: endometrial cancer cell line; uterine endometrium
Names used: 20alpha-HSD; AKR1C1; AKR1C3

Dhagat, U.; Endo, S.; Soda, M.; Hara, A.; El-Kabbani, O. Factorizing the role of a critical leucine residue in the binding of substrate to human 20alpha-hydroxysteroid dehydrogenase (AKR1C1): molecular modeling and kinetic studies of the Leu308Val mutant enzyme (2010), Bioorg. Med. Chem. Lett., 20, 5274-5276.
Organisms: Homo sapiens
Protein: AKR1C1 (Q04828)
Substrates and products: (S)-tetralol + NAD(P)+ -> 3,4-dihydronaphthalen-1(2H)-one + NAD(P)H + H+; 5alpha-pregnane-3alpha,20alpha-diol + NAD(P)+ -> 3alpha-hydroxy-5alpha-pregnan-20-one + NAD(P)H + H+; 5beta-pregnan-3alpha-ol-20-one + NAD(P)H + H+ -> 5alpha-pregnan-3alpha,20alpha-diol + NAD(P)+
KM: 0.0004 mM for 5alpha-pregnane-3alpha,20alpha-diol (mutant L308V, pH 7.4, 25°C); 0.0009 mM for 5alpha-pregnane-3alpha,20alpha-diol (wild-type, pH 7.4, 25°C); 0.0045 mM for 5beta-Pregnan-3alpha-ol-20-one (wild-type, pH 7.4, 25°C); 0.0062 mM for 5beta-Pregnan-3alpha-ol-20-one (mutant L308V, pH 7.4, 25°C); 0.007 mM for (S)-tetralol (wild-type, pH 7.4, 25°C); 0.016 mM for (S)-tetralol (mutant L308V, pH 7.4, 25°C); 0.47 mM for (S)-tetralol (mutant L308A, pH 7.4, 25°C)
kcat/KM: 0.0000007 mM-1 s-1 for 5beta-Pregnan-3alpha-ol-20-one (wild-type, pH 7.4, 25°C); 0.0000008 mM-1 s-1 for (S)-tetralol (mutant L308A, pH 7.4, 25°C); 0.000013 mM-1 s-1 for (S)-tetralol (mutant L308V, pH 7.4, 25°C); 0.000027 mM-1 s-1 for 5beta-Pregnan-3alpha-ol-20-one (mutant L308V, pH 7.4, 25°C); 0.00004 mM-1 s-1 for 5alpha-pregnane-3alpha,20alpha-diol (wild-type, pH 7.4, 25°C); 0.000062 mM-1 s-1 for (S)-tetralol (wild-type, pH 7.4, 25°C); 0.00027 mM-1 s-1 for 5alpha-pregnane-3alpha,20alpha-diol (mutant L308V, pH 7.4, 25°C)
Variants: L308A (mutation renders the enzyme inactive towards the two substrates 5alpha-pregnane-3alpha,20alpha-diol and 5beta-pregnan-3alpha-ol-20-one); L308V (mutation improves the catalytic efficiency towards the two substrates 5alpha-pregnane-3alpha,20alpha-diol and 5beta-pregnan-3alpha-ol-20-one)
Crystal structure: docking model with substrates 5alpha-pregnane-3alpha,20alpha-diol and 5beta-pregnan-3alpha-ol-20-one. In the docked model of 5alpha-pregnane-3alpha,20alpha-diol the conformation of the steroid molecule is similar to that of 20alpha-hydroxyprogesterone in the crystal structure of the AKR1C1 complex where the steroid does not interact with the catalytic residues Tyr55 and His117. In the case of 5beta-pregnan-3alpha-ol-20-one the steroid interacts with the catalytic residue His117 and forms close contacts with Leu308
Cloning: expression in Escherichia coli
Names used: aldo-keto reductase family 1 member C1

Stefane, B.; Brozic, P.; Vehovc, M.; Rizner, T.L.; Gobec, S. New cyclopentane derivatives as inhibitors of steroid metabolizing enzymes AKR1C1 and AKR1C3 (2009), Eur. J. Med. Chem., 44, 2563-2571.
Organisms: Homo sapiens
Protein: AKR1C1 (Q04828)
Substrates and products: 1-acenaphthenol + NAD+ -> ? + NADH + H+
Inhibitors (-): 1-phenylcyclopentanecarboxylic acid; 2-(4-chlorobenzylidene)cyclopentanone; 2-(4-chlorobenzylidene)cyclopentyl ethyl ether; 3-phenylcyclopentanecarboxylic acid
Ki: 0.0172 mM for 2-(4-chlorobenzylidene)cyclopentanone (pH 6.5, temperature not specified in the publication); 0.0305 mM for 2-(4-chlorobenzylidene)cyclopentyl ethyl ether (pH 6.5, temperature not specified in the publication); 0.0358 mM for 1-phenylcyclopentanecarboxylic acid (pH 6.5, temperature not specified in the publication); 0.0485 mM for 3-phenylcyclopentanecarboxylic acid (pH 6.5, temperature not specified in the publication)
IC50: 0.035 mM for 2-(4-chlorobenzylidene)cyclopentanone (pH 6.5, temperature not specified in the publication); 0.0621 mM for 2-(4-chlorobenzylidene)cyclopentyl ethyl ether (pH 6.5, temperature not specified in the publication); 0.0729 mM for 1-phenylcyclopentanecarboxylic acid (pH 6.5, temperature not specified in the publication); 0.0986 mM for 3-phenylcyclopentanecarboxylic acid (pH 6.5, temperature not specified in the publication)
Specific activity: 1.3 µmol/min/mg (pH 6.5, temperature not specified in the publication)

El-Kabbani, O.; Scammells, P.J.; Day, T.; Dhagat, U.; Endo, S.; Matsunaga, T.; Soda, M.; Hara, A. Structure-based optimization and biological evaluation of human 20alpha-hydroxysteroid dehydrogenase (AKR1C1) salicylic acid-based inhibitors (2010), Eur. J. Med. Chem., 45, 5309-5317.
Organisms: Homo sapiens
Protein: AKR1C1 (Q04828)
Inhibitors (-): 3,5-dichlorosalicylic acid; 3-bromo-5-phenylsalicylic acid; 3-chloro-5-phenylsalicylic acid; 4'-butyl-5-chloro-4-hydroxybiphenyl-3-carboxylic acid (7fold selectivity relative to 3alpha-hydroxysteroid dehydrogenase AKR1C2); 5-chloro-4-hydroxy-3'-methylbiphenyl-3-carboxylic acid (13fold selectivity relative to 3alpha-hydroxysteroid dehydrogenase AKR1C2); 5-chloro-4-hydroxy-4'-methylbiphenyl-3-carboxylic acid (24fold selectivity relative to 3alpha-hydroxysteroid dehydrogenase AKR1C2); 5-chloro-4-hydroxybiphenyl-3-carboxylic acid (24fold selectivity relative to 3alpha-hydroxysteroid dehydrogenase AKR1C2); 5-fluoro-4-hydroxybiphenyl-3-carboxylic acid (1.2fold selectivity relative to 3alpha-hydroxysteroid dehydrogenase AKR1C2)
Ki: 0.00000086 mM for 5-chloro-4-hydroxybiphenyl-3-carboxylic acid (wild-type, 25°C, pH not specified in the publication); 0.0000013 mM for 5-chloro-4-hydroxy-3'-methylbiphenyl-3-carboxylic acid (wild-type, 25°C, pH not specified in the publication); 0.0000013 mM for 5-fluoro-4-hydroxybiphenyl-3-carboxylic acid (wild-type, 25°C, pH not specified in the publication); 0.0000021 mM for 4'-butyl-5-chloro-4-hydroxybiphenyl-3-carboxylic acid (wild-type, 25°C, pH not specified in the publication); 0.0000026 mM for 5-chloro-4-hydroxy-4'-methylbiphenyl-3-carboxylic acid (wild-type, 25°C, pH not specified in the publication); 0.0000041 mM for 3-bromo-5-phenylsalicylic acid (wild-type, 25°C, pH not specified in the publication); 0.0000059 mM for 3,5-dichlorosalicylic acid (wild-type, 25°C, pH not specified in the publication); 0.000014 mM for 3-bromo-5-phenylsalicylic acid (mutant L308V, 25°C, pH not specified in the publication); 0.000078 mM for 3,5-dichlorosalicylic acid (mutant L308V, 25°C, pH not specified in the publication); 0.000113 mM for 3-bromo-5-phenylsalicylic acid (mutant L308A, 25°C, pH not specified in the publication); 0.00279 mM for 3,5-dichlorosalicylic acid (mutant L308A, 25°C, pH not specified in the publication)
Variants: L308A (mutation results in 473-fold and 27fold reductions in the inhibitory potencies of 3,5-dichlorosalicylic acid and 3-bromo-5-phenylsalicylic acid, respectively); L308V (crystallization data. Mutation results in 13-fold and 3fold reductions in the inhibitory potencies of 3,5-dichlorosalicylic acid and 3-bromo-5-phenylsalicylic acid, respectively)
Crystal structure: mutant L308V in complex with the inhibitor 3,5-dichlorosalicylic acid, to 1.9 A resolution. The inhibitor molecule is anchored from its carboxylate group that forms hydrogen bonds with the catalytic residues His117 and Tyr55, while the hydroxyl group is hydrogen bonded to His222. Van der Waals contacts are present between the inhibitor and residues Leu54, Leu306, and Phe311. Unlike the WT enzyme, the side-chain of the mutated Val308 makes long contacts with the inhibitor, the closest point of contact being 3.9 A
Names used: AKR1C1 (gen name)

Naumann, J.M.; Zoellner, A.; Dragan, C.A.; Messinger, J.; Adam, J.; Bureik, M. Biotechnological production of 20-alpha-dihydrodydrogesterone at pilot scale (2011), Appl. Biochem. Biotechnol., 165, 190-203.
Organisms: Homo sapiens
Substrates and products: progesterone + NADH -> 20alpha-hydroxyprogesterone + NAD+
Cloning: recombinantly expressed in fission yeast cells
Application: biotechnology (a process is developed that that allows the production of 20alpha- dihydrodydrogesterone at technical scale (several grams of 20a-DHD per week and fermenter). Genetic improvement of the production strain, an increase of substrate solubility by addition of ß-cyclodextrin, and the development of a sophisticated high-cell density fermentation at pilot scale are employed. By usage of the exemplary substrate progesterone, it is hsown that this innovative fission yeast-based whole cell biotransformation process is transferable to the conversion of other AKR1C1 substrates without special adaptation)
Names used: 20alpha-HSD; 20alpha-hydroxysteroid dehydrogenase; AKR1C1

El-Kabbani, O.; Dhagat, U.; Soda, M.; Endo, S.; Matsunaga, T.; Hara, A. Probing the inhibitor selectivity pocket of human 20alpha-hydroxysteroid dehydrogenase (AKR1C1) with X-ray crystallography and site-directed mutagenesis (2011), Bioorg. Med. Chem. Lett., 21, 2564-2567.
Organisms: Homo sapiens
Inhibitors (-): 3,5-dichlorosalicylic acid; 3-chloro-5-phenylsalicylic acid
Ki: 0.00000085 mM for 3-chloro-5-phenylsalicylic acid (mutant F311L, pH and temperature not specified in the publication); 0.00000086 mM for 3-chloro-5-phenylsalicylic acid (wild-type, pH and temperature not specified in the publication); 0.0000012 mM for 3-chloro-5-phenylsalicylic acid (mutant L308V, pH and temperature not specified in the publication); 0.0000015 mM for 3-chloro-5-phenylsalicylic acid (mutant F311A, pH and temperature not specified in the publication); 0.0000017 mM for 3-chloro-5-phenylsalicylic acid (mutant L308V, pH and temperature not specified in the publication); 0.0000048 mM for 3-chloro-5-phenylsalicylic acid (mutant L54V, pH and temperature not specified in the publication); 0.0000059 mM for 3,5-dichlorosalicylic acid (wild-type, pH and temperature not specified in the publication); 0.0000066 mM for 3,5-dichlorosalicylic acid (mutant F311A, pH and temperature not specified in the publication); 0.000007 mM for 3,5-dichlorosalicylic acid (mutant F311L, pH and temperature not specified in the publication); 0.00007 mM for 3-chloro-5-phenylsalicylic acid (mutant L306A, pH and temperature not specified in the publication); 0.000078 mM for 3,5-dichlorosalicylic acid (mutant L308V, pH and temperature not specified in the publication); 0.000085 mM for 3,5-dichlorosalicylic acid (mutant L54V, pH and temperature not specified in the publication); 0.000273 mM for 3,5-dichlorosalicylic acid (mutant L306A, pH and temperature not specified in the publication); 0.00279 mM for 3,5-dichlorosalicylic acid (mutant L308V, pH and temperature not specified in the publication)
Variants: F311A (mutation results in increased Ki values for 3-chloro-5-phenylsalicylic acid and 3,5-dichlorosalicylic acid compared to the wild-type enzyme); F311L (mutation results in equal Ki value for 3-chloro-5-phenylsalicylic acid and increased Ki value for 3,5-dichlorosalicylic acid compared to the wild-type enzyme); L306A (mutation results in 81fold increase Ki values for 3-chloro-5-phenylsalicylic acid compared to the wild-type enzyme); L308A (mutation results in increased Ki values for 3-chloro-5-phenylsalicylic acid and 3,5-dichlorosalicylic acid compared to the wild-type enzyme); L308V (mutation results in increased Ki values for 3-chloro-5-phenylsalicylic acid and 3,5-dichlorosalicylic acid compared to the wild-type enzyme); L54V (mutation results in increased Ki values for 3-chloro-5-phenylsalicylic acid and 3,5-dichlorosalicylic acid compared to the wild-type enzyme)
Crystal structure: crystal structure of AKR1C1 complexed with the first structure-based designed inhibitor 3-chloro-5-phenylsalicylic acid bound in the active site is reported. The binding of 3-chloro-5-phenylsalicylic acid to AKR1C1 results in a conformational change in the side chain of Phe311 to accommodate the bulky phenyl ring substituent at the 5-position of the inhibitor
Names used: 20alpha-hydroxysteroid dehydrogenase; AKR1C1

Naumann, J.M.; Messinger, J.; Bureik, M. Human 20alpha-hydroxysteroid dehydrogenase (AKR1C1)-dependent biotransformation with recombinant fission yeast Schizosaccharomyces pombe (2010), J. Biotechnol., 150, 161-170.
Organisms: Homo sapiens
Substrates and products: dydrogesterone + NADH + H+ -> 20alpha-hydroxydydrogesterone + NAD+
Cloning: expressed in fission yeast Schizosaccharomyces pombe
Application: biotechnology (an aldo-keto reductases-dependent whole-cell biotransformation process is established that can be used for production of human aldo-keto reductases metabolites on a large scale)
Names used: 20alpha-hydroxysteroid dehydrogenase; AKR1C1

Nanjidsuren, T.; Naidansuren, P.; Park, C.W.; Park, J.J.; Yun, S.J.; Sim, B.W.; Kang, M.H.; Lee, S.R.; Chang, K.T.; Min, K.S. Expression and localization of the 20alpha-hydroxysteroid dehydrogenase (HSD) enzyme in the reproductive tissues of the cynomolgus monkey Macaca fascicularis (2011), J. Steroid Biochem. Mol. Biol., 127, 337-344.
Organisms: Macaca fascicularis
Expression: up-regulated (20alpha-HSD mRNA is higher expressed in the ovary at pre-ovulation than in the placenta and oviduct at pre-parturition)
Source tissue: ovary; oviduct; placenta
Molecular weight: 35000 Da (SDS-PAGE, additional band at 35 kDa and 39 kDa in placenta); 37000 Da (SDS-PAGE, only one band at 37 kDa detected in ovary, oviduct tissue, and recombinant protein produced in the CHO cells); 39000 Da (SDS-PAGE, additional band at 35 kDa and 39 kDa in placenta)
Cloning: expressed in Escherichia coli as a His-tagged fusion protein
Names used: 20alpha-hydroxysteroid dehydrogenase

Naidansuren, P.; Park, C.W.; Kim, S.H.; Nanjidsuren, T.; Park, J.J.; Yun, S.J.; Sim, B.W.; Hwang, S.; Kang, M.H.; Ryu, B.Y.; Hwang, S.Y.; Yoon, J.T.; Yamanouchi, K.; Min, K.S. Molecular characterization of bovine placental and ovarian 20alpha-hydroxysteroid dehydrogenase (2011), Reproduction, 142, 723-731.
Organisms: Bos taurus
Substrates and products: 20alpha-hydroxyprogesterone + NAD+ -> progesterone + NADH
Expression: up-regulated (mRNA levels increase gradually throughout the estrous cycle, the highest being in the corpus luteum (CL) 1 stage)
Source tissue: ovary (immunohistochemical analysis shows that bovine 20alpha-HSD protein is intensively localized in the large luteal cells during the late estrous cycle); placenta
Molecular weight: 37000 Da (Western blot)
Cloning: recombinantly expressed in Escherichia coli cells and CHO cells
Names used: 20alpha-HSD; 20alpha-hydroxysteroid dehydrogenase

Kim, S.; Shin, Y.; Kang, M.; Yoon, J.; Min, K. Gene expression and localization of 20alpha-hydroxysteroid dehydrogenase (HSD) in reproductive tissues during early pregnancy of cattle (2014), Anim. Reprod. Sci., 147, 1-9.
Organisms: Bos taurus
Protein: D0VDT4
Natural substrates and products: progesterone + NAD(P)+ -> 20alpha-hydroxyprogesterone + NAD(P)H + H+
Substrates and products: progesterone + NADH + H+ -> 20alpha-hydroxyprogesterone + NAD+
Cofactors: NADH
Function: physiological function (the enzyme regulates mechanisms involved in the maintenance of early pregnancy)
Expression: up-regulated (the amount of enzyme mRNA in cultured luteal cells increases with time and by treatment with the luteolysis agent prostaglandin F2alpha)
Source tissue: corpus luteum; cytotrophoblast (placental cytotrophoblast villus); glandular epithelium; glandular epithelium (endometrial glandular epithelial cell); large luteal cell; ovary; placenta; placental cytotrophoblast villus; uterine endometrium; villus (placental cytotrophoblast villus)
Names used: 20alpha-HSD; 20alpha-hydroxysteroid dehydrogenase

Papp, E.; Balogun, K.; Banko, N.; Mohammadi, H.; Loutfy, M.; Yudin, M.; Shah, R.; Macgillivray, J.; Murphy, K.; Walmsley, S.; Silverman, M.; Serghides, L. Low prolactin and high 20-alpha-hydroxysteroid dehydrogenase levels contribute to lower progesterone levels in hiv-infected pregnant women exposed to protease inhibitor-based combination antiretroviral therapy (2016), J. Infect. Dis., 213, 1532-1540.
Organisms: Homo sapiens
Substrates and products: progesterone + NADH + H+ -> 20alpha-hydroxyprogesterone + NAD+
Cofactors: NADH
Expression: up-regulated (human immunodeficiency virus-infected pregnant women receiving protease inhibitor-based combination antiretroviral therapy show an elevation in placental expression of the 20-alpha-hydroxysteroid dehydrogenase); up-regulated (placental enzyme expression is significantly elevated in human immunodeficiency virus-infected pregnant women exposed to protease inhibitor-based combination antiretroviral therapy)
Source tissue: placenta; trophoblast
Names used: 20-alpha-hydroxysteroid dehydrogenase; 20alpha-HSD

Nanjidsuren, T.; Yun, S.J.; Park, C.W.; Kim, M.S.; Kang, M.H.; Min, K.S. Expression and localization of 20alpha-hydroxysteroid dehydrogenase (20lpha-HSD) in porcine reproductive tissues during pregnancy (2014), Anim. Reprod. Sci., 148, 63-71.
Organisms: Sus scrofa
Source tissue: glandular epithelium; large luteal cell; luminal epithelial cell; ovary; placenta; trophoblast villus (the enzyme is mainly localized in the trophoblast villus in the placenta on day 30 of pregnancy); uterine endometrium; uterus
Subunits: x * 40000, SDS-PAGE
Molecular weight: 40000 Da (x * 40000, SDS-PAGE)
Names used: 20alpha-HSD